Canonical UPR pathway
Dual role for the unfolded protein response in the ovary: adaption and apoptosis. Ning Huang, et al. Protein Cell. 2017 Jan;8(1):14-24. PMC5233609, F3

Canonical UPR pathway. The UPR is triggered by three ER stress sensors—PERK, IRE1α, and ATF6—which are rendered inactive by binding to GRP78 under non-stressed conditions. Progressive accumulation of misfolded proteins during ER stress results in dissociation of GRP78 from the GRP78-sensor complex, inducing dimerization of PERK and IRE1α as well as transport of ATF6 from the ER to the Golgi. IRE1α homodimerization and autophosphorylation initiates its kinase and endoribonuclease activities to generate an important transcription factor XBP1 s, which enters the nucleus to regulate the expression of a wide array of genes involved in ER function. Severe and chronic ER stress causes excess activation of the IRE1α kinase and RNase activities, leading to regulated IRE1α-dependent decay and phosphorylation of c-Jun terminal kinase (JNK). Similarly, PERK homodimerization and autophosphorylation induces phosphorylation of the α subunit of translation initiation factor 2 (eIF2α), which blocks formation of ribosomal preinitiation complexes and suppresses translation initiation, thereby attenuating general mRNA translation. PERK activation paradoxically promotes transcription initiation of the gene encoding ATF4 even when eIF2α is substantially phosphorylated, leading to upregulation of CHOP Once activated by ER stress, ATF6 moves to the Golgi, where it is cleaved by S1P and S2P proteases to generate an active form that mediates transcriptional induction of ER-localized molecular chaperones and folding enzymes

Automatic matches of the figure's words to Homo sapiens gene names (unchecked): TRAF2, ELF2, ATF4, ATF6
